Organism: Escherichia coli (strain K12)

Member: Apolipoprotein N-acyltransferase, gene lnt (b0657), UniProt P23930, EC 2.3.1.269
  N-terminal S-1,2-diacyl-sn-glyceryl-L-cysteinyl-[lipoprotein] + a glycerophospholipid = N-acyl-S-1,2-diacyl-sn-glyceryl-L-cysteinyl-[lipoprotein] + a 2-acyl-sn-glycero-3-phospholipid + H(+) [RHEA:48228] PMID:21676878, PMID:28675161, PMID:28885614
  Location: Cell inner membrane; Multi-pass membrane protein
  Evidence for the pathway: by sequence model

Pathway: lipoprotein biosynthesis (N-acyl transfer) (protein modification) in Escherichia coli (strain K12).
